MNXR153454: ENTG-RXN.c

Reaction: 3 2,3-dihydroxybenzoyl-5'-AMP + 3 L-seryl-AMP = 6 AMP + enterobactin
Not balanced or not checked.
Compounds:
- 2,3-dihydroxybenzoyl-5'-AMP (MNXM1978; chebi:57417), C17H17N5O10P, charge -1, SMILES NC1=NC=NC2=C1N=CN2[C@@H]1O[C@H](COP(=O)([O-])OC(=O)C2=C(O)C(O)=CC=C2)[C@@H](O)[C@H]1O
- L-seryl-AMP (MNXM726944; seedM:cpd15564)
- AMP (MNXM728294; chebi:456215), C10H12N5O7P, charge -2, SMILES NC1=NC=NC2=C1N=CN2[C@@H]1O[C@H](COP(=O)([O-])[O-])[C@@H](O)[C@H]1O
- enterobactin (MNXM883; chebi:77805), C30H26N3O15, charge -1, SMILES O=C(N[C@H]1COC(=O)[C@@H](NC(=O)C2=CC=CC(O)=C2O)COC(=O)[C@@H](NC(=O)C2=C(O)C(O)=CC=C2)COC1=O)C1=CC=CC(O)=C1[O-]

The same reaction in each source database:
- ModelSEED rxn08420 (ENTG-RXN.c; enterochelin synthase): 3 (2,3-Dihydroxybenzoyl)adenylate + 3 L-seryl-AMP = 6 AMP + 12 H+ + Enterobactin
